MNXR132930: medium-chain acyl-CoA dehydrogenase

Reaction: octanoyl-CoA (MNXM1093479) + Ferricenium hexafluorophosphate (MNXM162427) = (2E)-octenoyl-CoA (MNXM1106007) + Ferrocenium hexafluorophosphate (MNXM162428)
Not balanced or not checked.
Compounds:
- octanoyl-CoA (MNXM1093479; chebi:57386), C29H46N7O17P3S, charge -4, SMILES CCCCCCCC(=O)SCCNC(=O)CCNC(=O)[C@H](O)C(C)(C)COP(=O)([O-])OP(=O)([O-])OC[C@H]1O[C@@H](N2C=NC3=C2N=CN=C3N)[C@H](O)[C@@H]1OP(=O)([O-])[O-]
- Ferricenium hexafluorophosphate (MNXM162427; sabiorkM:20753), C10H10Fe, charge 1, SMILES C1=C[CH-]C=C1.C1=C[CH-]C=C1.[Fe+3]
- (2E)-octenoyl-CoA (MNXM1106007; chebi:62242), C29H44N7O17P3S, charge -4, SMILES CCCCC/C=C/C(=O)SCCNC(=O)CCNC(=O)[C@H](O)C(C)(C)COP(=O)([O-])OP(=O)([O-])OC[C@H]1O[C@@H](N2C=NC3=C2N=CN=C3N)[C@H](O)[C@@H]1OP(=O)([O-])[O-]
- Ferrocenium hexafluorophosphate (MNXM162428; sabiorkM:20754)
EC numbers: 1.3.8.7 (medium-chain acyl-CoA dehydrogenase); 1.3.8.8 (long-chain-acyl-CoA dehydrogenase)

The same reaction in each source database:
- SABIO-RK 6761: Octanoyl-CoA + Ferricenium hexafluorophosphate = trans-Oct-2-enoyl-CoA + Ferrocenium hexafluorophosphate
